Gene list: STOMATAL_COMPLEX
Species: Arabidopsis thaliana
Database: PlantGSEA
Description: PO:0002000 stomatal complex
Authors: TAIR workers
Collection: PO

Genes (25):
- PRHA (pathogenesis related homeodomain protein A)
- CDF1
- CYCA2;3 (CYCLIN A2;3)
- XF1 (FAD/NAD(P)-binding oxidoreductase family protein)
- NLM1 (NOD26-like major intrinsic protein 1)
- VFB1 (VIER F-box protein 1)
- GASA1 (GAST1 protein homolog 1)
- PHB2 (prohibitin 2)
- CYC3B (mitotic-like cyclin 3B from Arabidopsi)
- PHB1 (prohibitin 1)
- ARK3 (armadillo repeat kinesin 3)
- TH9 (thioredoxin H-type 9)
- MTP11 (Cation efflux family protein)
- DOR (F-box and associated interaction domains-containing protein)
- TMM (Leucine-rich repeat (LRR) family protein)
- ICE1 (basic helix-loop-helix (bHLH) DNA-binding superfamily protein)
- NLP7 (NIN like protein 7)
- CKX2 (cytokinin oxidase 2)
- PHB3 (prohibitin 3)
- CKX6 (cytokinin oxidase/dehydrogenase 6)
- UBP19 (ubiquitin-specific protease 19)
- RLK1 (receptor-like protein kinase 1)
- PHB4 (prohibitin 4)
- PHB6 (prohibitin 6)
- RKL1 (receptor-like kinase 1)
